Class: G protein-coupled receptor

Ligands:
1. Endogenous: 5-oxo-15-HETE (agonist, full agonist; pEC50 7.7; human; PMID 7803484, 8387490, 7797484, 8598482)
2. Endogenous: 5-oxo-20-HETE (agonist, full agonist; pEC50 6.5; human; PMID 8598482)
3. Endogenous: 5-oxo-C20:3 (agonist, full agonist; pEC50 8.0; human; PMID 18292294)
4. Endogenous: 5-oxo-ETE (agonist, full agonist, selective; pEC50 8.3-8.5; human; PMID 7797484, 19450703, 18292294, 9829988, 1326548)
5. Endogenous: 5-oxo-ODE (agonist, full agonist; pEC50 8.0; human; PMID 18287092)
6. Endogenous: 5S-HETE (agonist, full agonist; pEC50 6.5-7.2; human; PMID 7803484, 8387490, 16039985)
7. Endogenous: 5S-HPETE (agonist, full agonist; pEC50 7.0; human; PMID 16039985)
8. Endogenous: 5-oxo-12-HETE (antagonist, selective; pIC50 6.3; human; PMID 9920859)
9. [3H]5-oxo-ETE (agonist; pKd 8.4; human; PMID 9829988)
10. Gue1654 (allosteric modulator, negative; pIC50 6.0; human; PMID 22634634)
11. 5-(6-chloro-2-hexyl-1H-indol-1-yl)-5-oxo-valeric acid (antagonist; pIC50 6.4; human; PMID 23581530)
12. S‐Y048 (antagonist; pIC50 10.7; human; PMID 31655025)

Rank order of potency: 5-oxo-ETE, 5-oxo-C20:3, 5-oxo-ODE > 5-oxo-15-HETE > 5S-HPETE > 5S-HETE (Human)

Target: OXER1
Family: Leukotriene receptors
Genes: human OXER1